Defective SLC2A9 causes hypouricemia renal 2 (RHUC2)

Organism: Homo sapiens
Source: Reactome R-HSA-5619047

The human SLC2A9 gene encodes the class II facilitative glucose transporter 9 (GLUT9). SLC2A9 is expressed mainly in kidney (proximal tubules of epithelial cells) and liver. SLC2A9 is a bona fide urate transporter (uric acid), but also the uptake of fructose (Fru) and glucose (Glc) at a low rate. Uric acid is the end product of purine metabolism in humans and great apes. Defects in SLC2A9 can cause renal hypouricemia 2 (RHUC2), a common inherited disorder characterised by impaired renal urate reabsorption and resultant low serum urate levels. Some patients present with severe complications, such as exercise-induced acute kidney injury (EIAKI) and nephrolithiasis (Esparza Martin & Garcia Nieto 2011, Sebesta 2012, Shen et al. 2014).
References, PMID: 24628802, 21270912, 23089275

Part of: SLC transporter disorders

Steps:

Step 1. Defective SLC2A9 does not transport Fru, Glc, urate
Failed reaction: it does not take place, and no products form. Normal inputs: Fru,Glc,urate
Takes place in: extracellular region
Defective catalyst: SLC2A9 mutants [plasma membrane], lacking its normal transmembrane transporter activity
The human SLC2A9 gene encodes the class II facilitative glucose transporter 9 (GLUT9). SLC2A9 is expressed mainly in kidney (proximal tubules of epithelial cells) and liver. SLC2A9 mediates the transport of urate (uric acid), the end product of purine metabolism in humans and great apes. In addition it mediates the uptake of fructose (Fru) and glucose (Glc) at a low rate. Defects in SLC2A9 can cause renal hypouricemia 2 (RHUC2), a common inherited disorder characterised by impaired renal urate reabsorption and resultant low serum urate levels. Some patients present with severe complications, such as exercise-induced acute kidney injury (EIAKI) and nephrolithiasis. Mutations in SLC2A9 that cause RHUC2 include R380W, R198C, L75R, R171C, T125M, G216R and W23* (Matsuo et al. 2008, Dinour et al. 2010, Dinour et al. 2012, Stiburkova et al. 2012, Shen et al. 2014).
Where:
  Fru,Glc,urate = any of Fru, Glc, urate
  Fru = D-fructose
  Glc = D-glucopyranose
  urate = 7,9-dihydro-1H-purine-2,6,8(3H)-trione
  SLC2A9 mutants = any of SLC2A9 G216R, SLC2A9 L75R, SLC2A9 R171C, SLC2A9 R198C, SLC2A9 R380W, SLC2A9 T125M, SLC2A9 W23*
References, PMID: 24628802, 19026395, 22527535, 19926891, 21810765

Participating genes (1): SLC2A9